A mathematical model

Component Cdc13T
  values: Cdc13T = 0.2, k1 = 0.03 first order rate constant
  d(Cdc13T)/dtime = k1 * M - (k2_ + k2__ * Ste9 + k2___ * Slp1) * Cdc13T
Component preMPF
  values: preMPF = 0, kwee_ = 0.15 first order rate constant, kwee__ = 1.3 first order rate constant, Vawee = 0.25 first order rate constant, Viwee = 1 first order rate constant, Jawee = 0.01, Jiwee = 0.01, k25_ = 0.05 first order rate constant, k25__ = 5 first order rate constant, Va25 = 1 first order rate constant, Vi25 = 0.25 first order rate constant, Ja25 = 0.01, Ji25 = 0.01
  d(preMPF)/dtime = kwee * (Cdc13T - preMPF) - k25 * preMPF - (k2_ + k2__ * Ste9 + k2___ * Slp1) * preMPF
  kwee = kwee_ + (kwee__ - kwee_) * 2 * Vawee * Jiwee / (Viwee * MPF - Vawee + Viwee * MPF * Jawee + Vawee * Jiwee + sqrt((Viwee * MPF - Vawee + Viwee * MPF * Jawee + Vawee * Jiwee)^2 - 4 * Vawee * Jiwee * (Viwee * MPF - Vawee)))
  k25 = k25_ + (k25__ - k25_) * 2 * Va25 * MPF * Ji25 / (Vi25 - Va25 * MPF + Vi25 * Ja25 + Va25 * MPF * Ji25 + sqrt((Vi25 - Va25 * MPF + Vi25 * Ja25 + Va25 * MPF * Ji25)^2 - 4 * Va25 * MPF * Ji25 * (Vi25 - Va25 * MPF)))
Component Ste9
  values: Ste9 = 1, k3_ = 1 first order rate constant, k3__ = 10 first order rate constant, k4 = 35 first order rate constant, k4_ = 2 first order rate constant, J3 = 0.01, J4 = 0.01
  d(Ste9)/dtime = (k3_ + k3__ * Slp1) * (1 - Ste9) / (J3 + 1 - Ste9) - (k4_ * SK + k4 * MPF) * Ste9 / (J4 + Ste9)
Component Slp1T
  values: Slp1T = 0, k5_ = 0.005 first order rate constant, k5__ = 0.3 first order rate constant, J5 = 0.3
  d(Slp1T)/dtime = k5_ + k5__ * MPF^4 / (J5^4 + MPF^4) - k6 * Slp1T
Component Slp1
  values: Slp1 = 2.2, k7 = 1 first order rate constant, k8 = 0.25 first order rate constant, J7 = 0.001, J8 = 0.001
  d(Slp1)/dtime = k7 * IEP * (Slp1T - Slp1) / (J7 + Slp1T - Slp1) - (k8 * Slp1 / (J8 + Slp1) + k6 * Slp1)
Component IEP
  values: IEP = 0, k9 = 0.1 first order rate constant, k10 = 0.04 first order rate constant, J9 = 0.01, J10 = 0.01
  d(IEP)/dtime = k9 * MPF * (1 - IEP) / (J9 + 1 - IEP) - k10 * IEP / (J10 + IEP)
Component Rum1T
  values: Rum1T = 0, k11 = 0.1 first order rate constant, k12 = 0.01 first order rate constant, k12_ = 1 first order rate constant, k12__ = 3 first order rate constant
  d(Rum1T)/dtime = k11 - (k12 + k12_ * SK + k12__ * MPF) * Rum1T
Component SK
  values: SK = 0, k13 = 0.1 first order rate constant, k14 = 0.1 first order rate constant
  d(SK)/dtime = k13 * TF - k14 * SK
Component M
  values: M = 1, mu = 0.005 first order rate constant
  d(M)/dtime = mu * M
Component Trimer
  values: Kdiss = 0.001
  Trimer = 2 * Cdc13T * Rum1T / (sum + sqrt(sum^2 - 4 * Cdc13T * Rum1T))
  sum = Cdc13T + Rum1T + Kdiss
Component MPF
  MPF = (Cdc13T - preMPF) * (Cdc13T - Trimer) / Cdc13T
Component TF
  values: k15 = 1.5 first order rate constant, k16_ = 1 first order rate constant, k16__ = 2 first order rate constant, J15 = 0.01, J16 = 0.01
  TF = 2 * k15 * M * J16 / (k16_ + k16__ * MPF - k15 * M + (k16_ + k16__ * MPF) * J15 + k15 * M * J16 + sqrt((k16_ + k16__ * MPF - k15 * M + (k16_ + k16__ * MPF) * J15 + k15 * M * J16)^2 - 4 * k15 * M * J16 * (k16_ + k16__ * MPF - k15 * M)))
Component kinetic_parameters
  values: k2_ = 0.03 first order rate constant, k2__ = 1 first order rate constant, k2___ = 0.1 first order rate constant, k6 = 0.1 first order rate constant

This is Mathematical Model of the Cell Division Cycle of Fission Yeast (CellML model, repository ModelEngineering/ExplorerSB).

Publication: PMID 12779461

This CellML version of the model has been checked in COR and PCEnv and the model runs to replicate the results in the original published paper. The units have been checked and are consistent.
ABSTRACT: Much is known about the genes and proteins controlling the cell cycle of fission yeast. Can these molecular components be spun together into a consistent mechanism that accounts for the observed behavior of growth and division in fission yeast cells? To answer this question, we propose a mechanism for the control system, convert it into a set of 14 differential and algebraic equations, study these equations by numerical simulation and bifurcation theory, and compare our results to the physiology of wild-type and mutant cells. In wild-type cells, progress through the cell cycle (G1-->S-->G2-->M) is related to cyclic progression around a hysteresis loop, driven by cell growth and chromosome alignment on the metaphase plate. However, the control system operates much differently in double-mutant cells, wee1(-) cdc25Delta, which are defective in progress through the latter half of the cell cycle (G2 and M phases). These cells exhibit "quantized" cycles (interdivision times clustering around 90, 160, and 230 min). We show that these quantized cycles are associated with a supercritical Hopf bifurcation in the mechanism, when the wee1 and cdc25 genes are disabled. (c) 2001 American Institute of Physics.
The original paper reference is cited below:
Mathematical model of the cell division cycle of fission yeast, Bela Novak, and Zsuzsa Pataki, 2001, CHAOS, 11, 277-286. PubMed ID: 12779461